Thiamine metabolism (ec00730)

Organism: Escherichia coli K-12 MG1655
Source: ECMDB

Proteins
1-deoxy-D-xylulose-5-phosphate synthase (dxs, b0420, P77488); Cysteine desulfurase (iscS, b2530, P0A6B7); Cysteine desulfurase_ (sufS, b1680, P77444); Dehydroglycine synthase (thiH, b3990, P30140); Hydroxyethylthiazole kinase (thiM, b2104, P76423); Hydroxymethylpyrimidine/phosphomethylpyrimidine kinase (thiD, b2103, P76422); Nucleoside-triphosphatase rdgB (rdgB, b2954, P52061); Phosphomethylpyrimidine synthase (thiC, b3994, P30136); Sulfur carrier protein ThiS adenylyltransferase (thiF, b3992, P30138); Thiamine kinase (thiK, b1106, P75948); Thiamine-monophosphate kinase (thiL, b0417, P0AGG0); Thiamine-phosphate pyrophosphorylase (thiE, b3993, P30137); Thiazole synthase (thiG, b3991, P30139); tRNA sulfurtransferase (thiI, b0423, P77718)

Metabolites
1-Deoxy-D-xylulose 5-phosphate; 2'-Deoxyinosine triphosphate; 2-Methyl-4-amino-5-hydroxymethylpyrimidine diphosphate; 2-[(2R,5Z)-2-Carboxy-4-methylthiazol-5(2H)-ylidene]ethyl phosphate; 2-iminoacetate; 4-Amino-2-methyl-5-phosphomethylpyrimidine; 4-Amino-5-hydroxymethyl-2-methylpyrimidine; 4-Methyl-5-(2-phosphoethyl)-thiazole; 4-amino-5-phosphonooxymethyl-2-methylpyrimidine; 4-methyl-5-(2-hydroxyethyl)thiazole; 5'-Deoxyadenosine; 5-(2-Hydroxyethyl)-4-methylthiazole; 5-Aminoimidazole ribonucleotide; ADP; Adenosine triphosphate; CO; Carbon dioxide; D-Glyceraldehyde 3-phosphate; DIMP; Formic acid; Glycine; Hydrogen ion; L-Cysteine; L-Methionine; L-Serine; L-Tyrosine; NADP; NADPH; Phosphate; Pyrophosphate; Pyruvic acid; S-Adenosylmethionine; Thiamine; Thiamine monophosphate; Thiamine pyrophosphate; Water; Xanthosine 5-triphosphate; Xanthylic acid; p-Cresol

Reactions of these enzymes among the pathway's metabolites
1. D-Glyceraldehyde 3-phosphate + Pyruvic acid + Hydrogen ion => 1-Deoxy-D-xylulose 5-phosphate + Carbon dioxide; enzyme: 1-deoxy-D-xylulose-5-phosphate synthase (dxs)
2. D-Glyceraldehyde 3-phosphate + Hydrogen ion => Carbon dioxide + 1-Deoxy-D-xylulose 5-phosphate; enzyme: 1-deoxy-D-xylulose-5-phosphate synthase (dxs)
3. 4-amino-2-methyl-5-phosphomethylpyrimidine + Adenosine triphosphate => ADP + 2-Methyl-4-amino-5-hydroxymethylpyrimidine diphosphate; enzyme: Hydroxymethylpyrimidine/phosphomethylpyrimidine kinase (thiD)
4. Thiamine monophosphate + Adenosine triphosphate => Thiamine pyrophosphate + Adenosine diphosphate + ADP; enzyme: Thiamine-monophosphate kinase (thiL)